EC 4.2.3.111: (-)-alpha-terpineol synthase (BRENDA)
Reaction: geranyl diphosphate + H2O = (-)-alpha-terpineol + diphosphate
Class: Lyases > Carbon-oxygen lyases > Acting on phosphates
KEGG pathways: Biosynthesis of secondary metabolites; Monoterpenoid biosynthesis

Luecker, J.; Bowen, P.; Bohlmann, J. Vitis vinifera terpenoid cyclases: functional identification of two sesquiterpene synthase cDNAs encoding (+)-valencene synthase and (-)-germacrene D synthase and expression of mono- and sesquiterpene synthases in grapevine flowers and berries (2004), Phytochemistry, 65, 2649-2659.
Organisms: Vitis vinifera
Source tissue: flower (strongest signals with RNA from flower buds and strongly reduced transcript levels in pre- and postanthesis open flowers and in set flowers at early fruit onset); expression appears restricted to flowers

Martin, D.M.; Bohlmann, J. Identification of Vitis vinifera (-)-alpha-terpineol synthase by in silico screening of full-length cDNA ESTs and functional characterization of recombinant terpene synthase (2004), Phytochemistry, 65, 1223-1229.
Organisms: Vitis vinifera
Protein: Q6PWU2
Substrates and products: geranyl diphosphate -> (-)-alpha-terpineol + diphosphate (product: products are 50.1% (-)-alpha-terpineol, 11.8% 1,8-cineole, 8.5% (+)-beta-pinene, plus lower amounts of additional monoterpenes); no substrates: farnesyl diphosphate, geranylgeranyl diphosphate
pI: 5.9 (calculated)
Cloning: expression in Escherichia coli

Yang, X.; Guo, Y.; Zhu, J.; Ma, N.; Sun, T.; Liu, Z.; Li, K.; Guo, X. Associations between the alpha-terpineol synthase gene and alpha-terpineol content in different grapevine varieties (2017), Biotechnol. Biotechnol. Equip., 31, 1100-1105 .
Organisms: Vitis vinifera
Protein: Q6PWU2
Natural substrates and products: geranyl diphosphate + H2O -> (-)-alpha-terpineol + diphosphate
Function: evolution (distribution of alpha-terpineol content in the 61 grapevine accessions); physiological function (alpha-terpineol is one of the main monoterpenes found in the grape berry (Vitis vinifera) with its concentrations varying in different varieties. Identification of associations between the alpha-terpineol synthase (alpha-TPS) gene, a regulator of alpha-terpineol metabolism, and alpha-terpineol content in different grapevine varieties)
Source tissue: pericarp (distribution of alpha-terpineol content in the 61 grapevine accessions)
Variants: A144S (naturally occuring non-synonymous single nuclear polymorphisms); E245G (naturally occuring non-synonymous single nuclear polymorphisms); E306Q (naturally occuring non-synonymous single nuclear polymorphisms); E492K (naturally occuring non-synonymous single nuclear polymorphisms); F317S (naturally occuring non-synonymous single nuclear polymorphisms); I38S (naturally occuring non-synonymous single nuclear polymorphisms); K230N (naturally occuring non-synonymous single nuclear polymorphisms); M185L (naturally occuring non-synonymous single nuclear polymorphisms); S441A (naturally occuring non-synonymous single nuclear polymorphisms); T519I (naturally occuring non-synonymous single nuclear polymorphisms)
Cloning: genotyping and identification of single nuclaer polymorphisms in the gene
Names used: alpha-terpineol synthase; alpha-TPS

Xie, J.; Deng, L.; Zhou, Y.; Yao, S.; Zeng, K. Analysis of changes in volatile constituents and expression of genes involved in terpenoid metabolism in oleocellosis peel (2018), Food Chem., 243, 269-276 .
Organisms: Citrus reticulata, Citrus sinensis
Natural substrates and products: geranyl diphosphate + H2O -> alpha-terpineol + diphosphate [Citrus sinensis, Citrus reticulata]
Substrates and products: geranyl diphosphate + H2O -> alpha-terpineol + diphosphate (the stereochemistry is not specified in the publication) [Citrus sinensis, Citrus reticulata]
Function: malfunction (oleocellosis is a serious physiological disorder in citrus fruit that mainly results in appearance and quality deterioration. Large changes in the volatile profiles and gene expression in terpenoid metabolism are observed in oleocellosis peels compared to healthy ones. For gene expressions in terpenoid metabolism, the upregulated genes aldehyde dehydrogenase (NAD+) (ALDH) and the downregulated genes beta-caryophyllene synthase 1 (BCS1), alpha-terpineol synthase 2 (TES2), and myrcene synthase (MS) are the main differences in oleocellosis peels) [Citrus sinensis, Citrus reticulata]
Expression: down-regulated (the enzyme encoded by TES2 gene is significantly downregulated in oleocellosis, a Citrus physiological disorder) [Citrus sinensis, Citrus reticulata]
Source tissue: fruit peel [Citrus sinensis, Citrus reticulata]
Cloning: gene TES2, quantitative expression analysis [Citrus sinensis, Citrus reticulata]
Names used: alpha-terpineol synthase 2 [Citrus sinensis, Citrus reticulata]; TES2 [Citrus sinensis, Citrus reticulata]

Mirzaei, F.; Fatehi, F.; Ismaili, A.; Yaghotipoor, A.; Qaderi, A. Expression of genes 1-deoxy-D-xylulose 5-phosphate reductoisomerase (DXR), sabinene synthase (Tctps1) and alpha-terpineol synthase (Tctps5) and its relation to thymol and carvacrol biosynthesis in Thymus vulgaris under water deficit stress (2017), J. Med. Plants, 16, 58-70 .
Organisms: Thymus vulgaris
Protein: tps5 (V5JYL0)
Natural substrates and products: geranyl diphosphate + H2O -> (-)-alpha-terpineol + diphosphate
Metals and ions: Mg2+ (required)
Expression: up-regulated (water stress induces the enzyme expression in Thymus vulgaris)
Cloning: gene Tctps5, quantitative real-time PCR expression analysis
Names used: alpha-terpineol synthase; Tctps5; terpene synthase 5

Piechulla, B.; Bartelt, R.; Brosemann, A.; Effmert, U.; Bouwmeester, H.; Hippauf, F.; Brandt, W. The alpha-terpineol to 1,8-cineole cyclization reaction of tobacco terpene synthases (2016), Plant Physiol., 172, 2120-2131 .
Organisms: Nicotiana langsdorffii
Protein: TER (H2ELN1)
Reaction and mechanism: geranyl diphosphate + H2O = (-)-alpha-terpineol + diphosphate (the substrate geranyl diphosphate is ionized by diphosphate elimination, resulting in the geranyl cation. Subsequently, this cation is converted into the linalyl cation and alpha-terpinyl cation. The intermediate alpha-terpinyl cation is the precursor for all cyclic monoterpenes. alpha-Terpineol is formed after water capture of the alpha-terpinyl cation. A cyclization reaction resulting in 1,8-cineole uses alpha-terpineol as a precursor)
Natural substrates and products: geranyl diphosphate + H2O -> (-)-alpha-terpineol + diphosphate
Substrates and products: geranyl diphosphate + H2O -> (-)-alpha-terpineol + diphosphate (the enzyme releases alpha-terpineol as the main compound as a terpineol synthase (TER). The S to R ratio is 11.2:1 and 10.8:1 in two experimental passages); the formation of alpha-terpineol starts by a nucleophilic attack of water. During this attack, the alpha-terpinyl cation is stabilized by Pi-stacking with a tryptophan side chain (Tryp253). The hypothesized catalytic mechanism of alpha-terpineol-to-1,8-cineole conversion is initiated by a catalytic dyad (His502 and Glu249), acting as a base, and a threonine (Thr278) providing the subsequent rearrangement from terpineol to cineol by catalyzing the autoprotonation of (2S)-2-alpha-terpineol, which is the favored enantiomer product of the recombinant enzymes. Product analysis and quantification by GC-MS
Metals and ions: Mg2+ (required)
Function: metabolism (cyclization reactions of monoterpene synthases, overview. Substrate geranyl diphosphate is ionized by diphosphate elimination, resulting in the geranyl cation. Subsequently, this cation is converted into the linalyl cation and alpha-terpinyl cation. The synthesis of the acyclic beta-myrcene might proceed via the geranyl cation or via the linalyl cation by deprotonation. The intermediate alpha-terpinyl cation is the precursor for all cyclic monoterpenes. The 2,7-ring closure results in the pinyl cation, which is deprotonated to synthesize beta-pinene and alpha-pinene. Sabinene, with a cyclopropane ring, is released after two carbocation formations and 2,6-ring closure. alpha-Terpineol is formed after water capture of the alpha-terpinyl cation. Broken lines indicate possible reactions leading to 1,8-cineole. A cyclization reaction resulting in 1,8-cineole uses alpha-terpineol as a precursor); the amino acids at positions 147, 148, and 266 determine the different terpineol-cineole ratios in Nicotiana suaveolens cineole synthase and Nicotiana langsdorffii terpineol synthase
Localisation: chloroplast
Source tissue: leaf
Variants: A147R/A148N (site-directed mutagenesis, the mutation leads to an altered monoterpenes profile compared to wild-type); A277T/A147R/A148N (site-directed mutagenesis, the mutation leads to an altered monoterpenes profile compared to wild-type); S264F (site-directed mutagenesis, the mutation leads to an altered monoterpenes profile compared to wild-type)
Cloning: gene TER, DNA and amino acid sequence determination and analysis, sequence comparisons, recombinant overexpression of His-tagged wild-type enzyme in Escherichia coli strain HMS 174(DE3)
Purification: recombinant His-tagged wild-type enzyme from Escherichia coli strain HMS 174(DE3) by nickel affinity chromatography
Names used: TER